# Dsg1c
Organism: Mus musculus
Protein name: Desmoglein-1-gamma

Receptors in cell-cell communication lists:
- Dsc3 (Desmocollin-3): listed by CellChatDB v2; DESMOSOME signalling; cell-cell contact; PMID 27298358